Pathway: UMP biosynthesis via salvage pathway
Organism: Vibrio vulnificus (strain YJ016)

Class: Pyrimidine metabolism

Sub-pathway: UMP from uracil
Step 1 of 1: Uracil phosphoribosyltransferase, gene upp (VV2514), UniProt Q7MIK2, EC 2.4.2.9
  UMP + diphosphate = 5-phospho-alpha-D-ribose 1-diphosphate + uracil [RHEA:13017]
  Cofactors: Mg(2+)
  Regulation: Allosterically activated by GTP.
  Function: Catalyzes the conversion of uracil and 5-phospho-alpha-D-ribose 1-diphosphate (PRPP) to UMP and diphosphate.
  Evidence for the pathway: by sequence model

Sub-pathway: UMP from uridine
Step 1 of 1: Uridine kinase, gene udk (VV1261), UniProt Q7MM12, EC 2.7.1.48
  uridine + ATP = UMP + ADP + H(+) [RHEA:16825]
  cytidine + ATP = CMP + ADP + H(+) [RHEA:24674]
  Location: Cytoplasm
  Evidence for the pathway: by sequence model
